Causal activity model. Organism: Saccharomyces cerevisiae S288C.

1. GTPase activity, enabled by MGM1 [PMID 19236101]
   occurs in: mitochondrial inner boundary membrane [PMID 27849155]
   part of: cristae formation [PMID 27849155]
Other statements:
- MGM1 (located in mitochondrial outer membrane) [PMID 27849155]

Gene products: MGM1

Model: enabled by MGM1 Scer